Organism: Homo sapiens
Modification: phosphorylation

Substrates and sites (the sources may list a subunit or partner of the modifying enzyme):
1. CTNNA1: Tyr148 [SIGNOR; PMID 16767162]
2. EGFR: Tyr1016 [KEA, NCI-PID, SIGNOR; PMID 15618223, 10411909, 12582165, 14560030, 9642214]
3. ERBB2: Tyr1023 [SIGNOR; PMID 32024694]
4. GAB1: Tyr589 [NCI-PID, SIGNOR; PMID 10068651, 12024020, 15574420]; Tyr627 [REACH, SIGNOR; PMID 10068651, 11323411, 21442024]; Tyr659 [REACH, SIGNOR; PMID 10068651, 11323411, 21442024]
5. GAB2: Tyr614 [SIGNOR; PMID 15170389]
6. HRAS: Tyr32 [SIGNOR; PMID 26617336]
7. IRS1: Tyr896 [SIGNOR; PMID 10660596, 7515062]; Tyr1179 [SIGNOR; PMID 10660596, 7515062]
8. JAK2: Tyr1007 [NCI-PID, REACH, Reactome, SIGNOR; PMID 10022928, 12438563, 14522994, 30108215, 7514165, 7777519, 8156998, 8232552]
9. KRAS: Tyr32 [SIGNOR; PMID 26617336]
10. MAP3K5: Tyr718 [SIGNOR; PMID 19287004]
11. MPZL1: Tyr263 [SIGNOR; PMID 10681522]
12. NRAS: Tyr32 [SIGNOR; PMID 26617336]
13. PDGFRB: Tyr740 [KEA, SIGNOR; PMID 8290276, 7545675]; Tyr751 [KEA, SIGNOR; PMID 7876130, 7545675]; Tyr771 [KEA, SIGNOR; PMID 14966296, 7545675]
14. PTK2: Tyr576 [KEA; PMID 15561106]; Tyr577 [KEA, SIGNOR; PMID 15598735, 16920701]; Tyr925 [KEA; PMID 14572662]
15. PTK2B: Tyr864 [KEA; PMID 10880513]; Tyr906 [HPRD, KEA, PhosphoSite; PMID 10880513]
16. SRC: Tyr419 [REACH, RLIMS-P, SIGNOR; PMID 18482983, 18757826, 24632723]; Tyr530 [SIGNOR; PMID 17974954]
17. STAT1: Tyr701 [Reactome, SIGNOR; PMID 10022928, 12270932, 8524272]; Ser727 [SIGNOR; PMID 12270932]

Enzyme: PTPN11
Protein name: Tyrosine-protein phosphatase non-receptor type 11